Ageladine A
organism not stated, Comparative Toxicogenomics Database, MeSH C482289

Ageladine A results in decreased activity of protein:
- DYRK2, MAP3K19, MMP1, MMP12, MMP13, MMP8, MMP9, TYK2 (PMID 21413800)

Ageladine A analog results in decreased activity of protein:
- DYRK2, TYK2 (PMID 21413800)

Ageladine A analog binds to protein:
- RPS6KA1 (PMID 21413800)

Interactions in context:
- Ageladine A analog binds to and results in decreased activity of MAP3K19 protein (PMID 21413800)
